A compound

## Properties
- Formula: C8H10O
- Exact mass: 122.0732
- Mol weight: 122.16

## Reactions
- this compound + NAD+ <=> Phenylacetaldehyde + NADH + H+ (R02611, EC 1.1.1.90)

## Pathways
- Phenylalanine metabolism (map00360)

The compound described above: Phenylethyl alcohol
KEGG compound C05853
Also called: Phenethyl alcohol; 2-Phenylethanol

## Comment
- Same as: D00192

## Cross-references
- CAS: 60-12-8
- PubChem: 8146
- KNApSAcK: C00002663
- PDB-CCD: PEL[PDBj]
- NIKKAJI: J1.924K
